Text mining of the figure suggests these Drosophila melanogaster genes: AGO1, CaMKII, Dab, Abl, Abi

Caption: The antennal lobe circuitry underlying long-term central adaption (LTCA) presentation. Olfactory sensory neuron (OSN): the OSN provides the odor signal to the antennal lobe via synaptic release of acetylcholine (ACh). LTCA volume changes are mediated by noncanonical Notch signaling with the Abl target Disabled (Dab) acting on the Notch receptor. Volume changes are controlled by a retrograde Delta signal activating a canonical Notch signaling pathway. Projection neuron (PN): the PN is the output of the antennal lobe. Changes in PN function require 3 different receptor classes: nicotinic acetylcholine receptors (nAChRs), N-methyl-d-aspartate receptors (NMDARs), and ionotropic γ-aminobutyric acid receptors (GABAARs). Functional presentation of LTCA requires Delta expression on the PN. RNA-binding proteins fragile X mental retardation protein (FMRP) and ataxin-2 (Atx-2) interact with the RNA-induced silencing complex (RISC) protein Argonaut1 (Ago1) to mediate translation of activity-dependent transcripts. One target transcript bound by both FMRP and Atx-2 encodes calcium/calmodulin-dependent kinase II (CaMKII). Local neurons (LNs): local neurons modify PN output via the release of GABA, glutamate (Glu), and other neuromodulators. A variety of LNs are important for LTCA presentation. The release of both GABA and Glu from LNs is required for LTCA. Two sites of Glu release are 1) synaptic corelease with GABA and 2) volume release from distinct glutamatergic neurons. FMRP and cAMP-response element binding protein (CREB) are both required in LNs for LTCA.
Paper: Developmental experience-dependent plasticity in the first synapse of the Drosophila olfactory circuit. Randall M. Golovin, et al. J Neurophysiol. 2016 Dec 1;116(6):2730-2738. PMC5133311, F2
Pathway figure: Antennal lobe circuitry underlying long-term central adaption (LTCA) presentation
